Pathway figure: Molecular mechanisms of osteogenesis and bone remodeling, through osteoblast proliferation and/or inhibition of osteoclast differentiation, or by induction of osteoblast formation, respectively
Paper: Genotype–Phenotype Correlation Insights in a Rare Case Presenting with Multiple Osteodysplastic Syndromes. Christos Yapijakis, et al. Genes (Basel). 2025 Aug;16(8). PMC12386054, F9
Automatic matches of the figure's words to Homo sapiens gene names (unchecked): SMAD4, CREB3L1, SLCO2A1, LRP6, LRP5, COL1A1, VEGFA, SFRP4, CTNNB1

Caption: Molecular mechanisms of osteogenesis and bone remodeling, through osteoblast proliferation and/or inhibition of osteoclast differentiation, or by induction of osteoblast formation, respectively. CREB3L1, abundantly expressed in osteoblasts, interacts with Smad4, which facilitates its translocation to the nucleus, where it promotes the expression of the COL1A1 gene, resulting in the production of collagen type I α1 chain, essential for collagen formation, the predominant component of bone extracellular matrix. CREB3L1 also interacts with HIF-1a, subsequently leading to the synergistic upregulation of VEGFA gene expression, which is in turn crucial for oxygen and nutrient provision in bone tissue. SLCO2A1, a prostaglandin anion transmembrane transporter, facilitates the intracellular transfer of prostaglandins (mainly of PGE2) for subsequent metabolism by PGDH, thus regulating their levels and preventing accumulation. Prostaglandins are key factors for osteogenesis, mainly by stimulating osteoblast activation, while simultaneously inhibiting osteoclast development. Their balanced levels, highly reliant on normal SLCO2A1 function, are crucial for the maintenance of a normal osteogenesis/bone-remodeling ratio. LRP5 and LRP6 both act as membrane co-receptors of the Wnt/β-catenin pathway that contribute to the enhancement of signal transduction through the binding of Wnt ligands, which induces the phosphorylation of their carboxy-terminal ends, followed by the recruitment and binding of Axin. This subsequently leads to the disruption of β-catenin’s destruction complex and therefore its nucleic and cytoplasmic accumulation, thus facilitating the enhanced transcription of Wnt/β-catenin downstream target-genes. Finally, the SFRP4 glycoprotein negatively regulates osteogenesis through the inhibition of both osteoblast proliferation and differentiation, as well as the simultaneous induction of osteoclast differentiation through the inhibition of Wnt signaling
